Pathway figure: Modulation of Respiratory Epithelial Cell Differentiation by the Thickness of an Electrospun PolyE-Carprolactone Mesh Mimicking the Basement Membrane
Paper: The Modulation of Respiratory Epithelial Cell Differentiation by the Thickness of an Electrospun Poly-ε-Carprolactone Mesh Mimicking the Basement Membrane. Seon Young Choi, et al. Int J Mol Sci. 2024 Jun;25(12). PMC11203971, F6
Text mining of the figure suggests these Homo sapiens genes: FLT4, PKD2L1, RAC1, RNASE1, NFKB1, SOX9, ITK, SLC22A3

Caption: The signaling pathway for goblet-cell hyperplasia of NHBE cells on PCL meshes
